# MAC1 regulon

Organism: Candida albicans SC5314
Source: YEASTRACT+
Targets: 1919 genes: 0 with DNA binding evidence, 1919 with expression evidence, 0 with both
Sign: positive means that the factor raises the gene's expression

Northern blot - wt vs TF mutant (indirect evidence; PMID 12777486). Strain SC5314. Condition: unsupplemented MD-BCS medium/low copper. Genes positively regulated (1):
CTR1

Northern blot - wt vs TF mutant (indirect evidence; PMID 15256562). Strain SC5314. Condition: MD-BCS medium. Genes positively regulated (1):
CTR1

RT-PCR - wt vs TF mutant (indirect evidence; PMID 32808698). Strain SC5314. Condition: iron-starved medium. Genes negatively regulated (2):
CFL4, SOD4

RT-PCR - wt vs TF mutant (indirect evidence; PMID 32808698). Strain SC5314. Condition: YPD growth (control). Genes regulated, sign not stated (1):
CTR1

Western blot - wt vs TF mutant (indirect evidence; PMID 32808698). Strain SC5314. Condition: Copper starvation (BCS treatment). Genes positively regulated (1):
SOD3

RNA-seq - wt vs TF mutant (indirect evidence; PMID 32808698). Strain SC5314. Condition: YPD growth (control). Genes positively regulated (1061):
AAP1, ABP1, ABP2, ACO1, ACS1, ADH1, ADH2, ADH4, ADH5, AGT1, AGE2, AGP2, AHP1, ALD5, ALD6, ALK6, ALK8, ALS2, ALS9, AMO1, AMO2, AMS1, AOX1, APA2, AQY1,
ARA1, ARC18, ARE2, ARF1, ARG1, ARG3, ARG4, ARG5,6, ARG8, ASG7, ASR1, ASR2, ASR3, ATC1, ATG1, ATO1, ATO10, ATO2, ATO5, ATO6, ATO9, AUT7, AYR2, BBC1, BIG1,
BIO2, BIO32, BLP1, BMT4, BMT9, BPH1, BRG1, BTA1, BUB3, C1_00030C_A, C1_00270W_A, C1_00310W_A, C1_00420W_A, C1_00580W_A, C1_00880W_A, GEM1, GAC1, C1_01220C_A, C1_01290C_A, C1_01360C_A, C1_01490W_A, C1_01610C_A, C1_01620C_A, C1_01710W_A, C1_01750W_A,
C1_01840C_A, C1_01930W_A, C1_02020W_A, C1_02040C_A, C1_02060W_A, C1_02270C_A, C1_02380C_A, MNN43, MNN44, C1_02690C_A, PMP5, C1_02730W_A, C1_02800W_A, C1_03120W_A, C1_03150C_A, C1_03270W_A, C1_03400W_A, C1_03470C_A, C1_03490W_A, C1_03510C_A, C1_03720C_A, C1_03750W_A, C1_03880C_A, C1_04270C_A, C1_04460C_A,
C1_04590W_A, REC8, C1_04930C_A, C1_04940C_A, C1_05150C_A, C1_05160C_A, C1_05440C_A, C1_05540C_A, C1_05670W_A, C1_05690C_A, C1_05830W_A, C1_05970W_A, C1_06160W_A, C1_06220C_A, C1_06340W_A, C1_06430C_A, C1_06620C_A, C1_06660W_A, C1_07040C_A, RTT102, C1_07160C_A, C1_07450W_A, C1_07480C_A, C1_07530W_A, C1_07640C_A,
C1_07650W_A, C1_07840W_A, C1_07860W_A, C1_07980C_A, C1_08040W_A, C1_08240C_A, C1_08340C_A, C1_08350C_A, C1_08530W_A, C1_08780W_A, C1_09240C_A, C1_09300C_A, C1_09310C_A, C1_09650W_A, C1_09700W_A, HNV1, C1_10060C_A, C1_10130W_A, C1_10170W_A, C1_10240C_A, C1_10280C_A, C1_10310W_A, C1_10320W_A, C1_10350C_A, C1_10510W_A,
C1_10520W_A, C1_10710C_A, C1_10820C_A, C1_10840C_A, C1_11200W_A, C1_11260C_A, C1_11270W_A, C1_11280W_A, C1_11320C_A, C1_11390W_A, C1_11510C_A, C1_11530C_A, C1_11670W_A, C1_11850W_A, C1_11950W_A, C1_12000C_A, C1_12090C_A, C1_12140W_A, C1_12150C_A, C1_12330W_A, C1_12370W_A, C1_12470W_A, C1_12720C_A, C1_12860C_A, C1_12870C_A,
C1_12880C_A, C1_13180W_A, C1_13190W_A, C1_13270W_A, C1_13290W_A, C1_13430C_A, ATG12, C1_14060W_A, C1_14180W_A, C1_14190C_A, C1_14250C_A, C1_14350W_A, C1_14500C_A, CIS301, C2_00180C_A, C2_00270C_A, C2_00420W_A, C2_00510W_A, C2_00750W_A, C2_00760C_A, C2_00770W_A, C2_00860C_A, C2_00900W_A, C2_00940W_A, C2_01250W_A,
C2_01450C_A, C2_01540W_A, C2_01630W_A, C2_01650W_A, C2_02410W_A, C2_02550C_A, BNA32, C2_02790C_A, C2_02910W_A, C2_02930C_A, BNA31, C2_03110W_A, C2_03150C_A, C2_03260W_A, C2_03290W_A, C2_03340W_A, C2_03630W_A, MNN41, C2_03760C_A, C2_04000C_A, RIM111, C2_04320W_A, CIS303, C2_04610C_A, C2_04750W_A,
C2_05130W_A, C2_05640W_A, C2_05820W_A, C2_05910W_A, C2_05990C_A, C2_06140C_A, C2_06350C_A, C2_06510W_A, CIS302, C2_06560W_A, C2_06570C_A, SKY2, C2_06630C_A, HSH49, C2_07250C_A, C2_07270W_A, C2_07420W_A, C2_07530C_A, C2_07580W_A, C2_07620W_A, C2_07630C_A, C2_07710W_A, C2_07840W_A, C2_08150W_A, C2_08170W_A,
C2_08260W_A, C2_08330W_A, C2_08340C_A, C2_08380C_A, C2_08390W_A, C2_08400C_A, C2_08460C_A, C2_08520C_A, C2_08580W_A, C2_08620W_A, C2_08660C_A, C2_08690C_A, C2_08770C_A, C2_08850C_A, C2_08950W_A, C2_09070C_A, C2_09280C_A, C2_09590C_A, C2_09670C_A, C2_09710C_A, C2_09810C_A, C2_09820W_A, C2_09850C_A, C2_09860C_A, C2_09960W_A,
C2_09980W_A, C2_10000C_A, C2_10070W_A, ECS1, C2_10300C_A, C2_10650W_A, C2_10680W_A, C3_00050C_A, C3_00170C_A, C3_00210C_A, C3_00400C_A, C3_00610W_A, C3_01060W_A, C3_01090W_A, C3_01130C_A, C3_01230C_A, C3_01420C_A, C3_01540W_A, C3_01620W_A, C3_01640C_A, C3_01740C_A, C3_01940C_A, C3_01970C_A, C3_02070C_A, C3_02140C_A,
C3_02660W_A, C3_02880W_A, C3_02890C_A, C3_02900W_A, C3_02920W_A, C3_03110W_A, C3_03230C_A, C3_03410C_A, C3_03570C_A, C3_03690W_A, C3_03760W_A, C3_04040W_A, C3_04100W_A, C3_04170W_A, C3_04190W_A, C3_04210W_A, C3_04310C_A, C3_04590W_A, C3_04650W_A, C3_04870W_A, C3_04920C_A, C3_05080W_A, C3_05090C_A, C3_05300C_A, C3_05360C_A,
C3_05450C_A, C3_05640W_A, C3_05660C_A, C3_05750C_A, C3_05840W_A, C3_06040W_A, C3_06140W_A, C3_06270C_A, C3_06280W_A, C3_06490W_A, C3_06550C_A, C3_06700C_A, C3_06860C_A, C3_06920W_A, C3_06940W_A, C3_07070C_A, C3_07120W_A, C3_07280C_A, C3_07330W_A, C3_07350W_A, C4_00080C_A, C4_00170W_A, C4_00680W_A, C4_00850C_A, C4_00950C_A,
C4_01240C_A, C4_01760W_A, C4_01800W_A, C4_01830C_A, C4_01970W_A, C4_02080W_A, GPI14, C4_02110W_A, C4_02150C_A, C4_02190C_A, HQD2, C4_02240C_A, C4_02330C_A, C4_02340W_A, C4_02400C_A, C4_02620C_A, C4_02820W_A, C4_03160C_A, C4_03200C_A, C4_03300C_A, C4_03370C_A, C4_03490C_A, C4_03500C_A, C4_03600C_A, C4_03710C_A,
C4_03760W_A, C4_03960W_A, C4_04020C_A, C4_04040W_A, C4_04110W_A, C4_04140W_A, C4_04620C_A, C4_04990C_A, C4_05000W_A, C4_05380C_A, C4_05580C_A, C4_05730W_A, C4_05870C_A, C4_06040W_A, C4_06150C_A, C4_06220C_A, C4_06360C_A, C4_06520W_A, C4_06620C_A, C4_06640C_A, C4_06660W_A, C4_06910W_A, C4_07000W_A, C4_07040W_A, C4_07260W_A,
C5_00100C_A, C5_00140C_A, C5_00230C_A, C5_00380W_A, C5_00390C_A, C5_00750C_A, C5_00810C_A, C5_01420W_A, INP54, C5_02110W_A, C5_02220C_A, SRG1, C5_02520W_A, C5_02640W_A, C5_02690W_A, C5_02920W_A, C5_03520W_A, C5_03740W_A, C5_03770C_A, C5_03780C_A, C5_03870C_A, C5_03880C_A, C5_04260W_A, C5_04300C_A, C5_04360C_A,
C5_04380C_A, C5_04410C_A, C5_04460C_A, C5_04470C_A, C5_04480C_A, C5_04870W_A, C5_04940W_A, C5_05180W_A, C5_05240C_A, C5_05510C_A, C6_00180C_A, C6_00810C_A, GPX31, AIP5, C6_00930C_A, C6_00980C_A, C6_01130W_A, C6_01300W_A, C6_01420C_A, C6_01470W_A, C6_01490C_A, C6_01520W_A, C6_01810W_A, C6_01870C_A, C6_02020C_A,
CMI1, C6_02150C_A, C6_02200C_A, C6_02450W_A, C6_02550W_A, C6_02560W_A, C6_02580W_A, C6_02620C_A, C6_02660C_A, C6_02790C_A, C6_02950C_A, C6_03050C_A, C6_03090W_A, C6_03240W_A, C6_03280W_A, C6_03300C_A, C6_03360C_A, C6_03370W_A, C6_03570W_A, CCZ1, C6_03600C_A, PHO80, C6_03820C_A, C6_04150W_A, C6_04250W_A,
C6_04480C_A, C7_00260C_A, C7_00310C_A, C7_00350C_A, C7_00430W_A, C7_00770W_A, C7_00910C_A, C7_01170C_A, C7_01650W_A, C7_01690W_A, C7_01700W_A, C7_01910C_A, C7_02000C_A, C7_02010C_A, C7_02130W_A, C7_02140W_A, C7_02210W_A, C7_02220C_A, C7_02290W_A, C7_02360W_A, C7_02370W_A, C7_02520W_A, C7_02600C_A, C7_02610C_A, C7_02920W_A,
C7_03030W_A, C7_03040W_A, C7_03150W_A, C7_03260C_A, C7_03280C_A, C7_03370C_A, C7_03460W_A, C7_03560W_A, C7_03580C_A, C7_03690W_A, C7_03780C_A, C7_03830C_A, C7_03860W_A, C7_03980W_A, C7_04070C_A, C7_04090C_A, C7_04280C_A, C7_04340C_A, CAF16, CAG1, CAN2, CAT1, CAT2, CBF1, CBP1,
CCE1, CCP1, CDA2, CDC19, CDC34, CDR11, CDR4, CEK2, CHT4, CIP1, CIRT4B, COX13, COX2, COX7, COX9, CPH2, CRD2, CRG1, CRP1, CRZ2, CR_00010C_A, CR_00220W_A, CR_00310C_A, CR_00350W_A, CR_00380W_A,
CR_00530W_A, CR_00650W_A, CR_00910W_A, CR_01220W_A, CR_01340W_A, BIO3, CR_02340W_A, CR_02800C_A, CR_02880W_A, CR_02960W_A, CR_03000C_A, CR_03260W_A, CR_03300C_A, CR_03440W_A, CR_03470W_A, CR_03510W_A, CR_03520C_A, CR_03590C_A, CR_03670W_A, CR_03690W_A, CR_03710C_A, CR_03730C_A, CR_04220C_A, RON1, CR_04620C_A,
CR_04680C_A, CR_04870C_A, CR_04970C_A, CIS305, CIS304, CR_05210W_A, CR_05440W_A, CR_05680C_A, CR_05750W_A, CR_05770W_A, CR_06270W_A, CR_06310W_A, CR_06550C_A, CR_06570C_A, CR_06820W_A, CR_06870C_A, CR_06930W_A, CR_06990W_A, CR_07140C_A, CR_07160C_A, CR_07250C_A, CR_07260C_A, CR_07300W_A, CR_07480W_A, CR_07500W_A,
CR_07540C_A, CR_07700W_A, CR_07820W_A, CR_08270W_A, CR_08300C_A, CR_08310C_A, CR_08380C_A, CR_08650C_A, CR_08670C_A, CR_08830W_A, CR_08880C_A, CR_08920W_A, SLP3, CR_09010C_A, CR_09040W_A, CR_09140C_A, CR_09190C_A, CR_09410W_A, CR_09670C_A, CR_09700W_A, CR_09930W_A, CR_10200W_A, CR_10770W_A, CSH1, CSO99,
CSP37, CSR1, CTN1, CTN3, CTR1, CUE5, CUP1, CWH8, CYB2, DAC1, DAK2, DAL4, DAL5, DAL52, DAL7, DAL8, DAL9, DAO1, DAP1, DES1, DLD2, DLH1, DOG1, DOS2, DOT5,
DPP1, DQD1, DUR3, DUR35, ECI1, ECM21, ECM38, ECM4, ECM42, EHD3, ERG1, ERG251, FAA2-1, FAD1, FAR1, FAV1, FAV2, FBA1, FCR1, FDH1, FDH3, FGR12, FGR17, FGR18, FGR37,
FGR42, FIG1, FMO1, FMP45, FOX2, FOX3, FRP3, FRP5, FRP6, FUM11, FUS1, GAC2, GAD1, GAL10, GAL102, GAP2, GAT1, GCA1, GCA2, GCY1, GDB1, GDH3, GEF2, GIG1, GIT1,
GIT3, GIT4, GLC3, GLG2, GLK1, GLK4, GLT1, GLX3, GPD1, GPH1, GPM2, GRE3, GRP2, GST2, GSY1, GTT12, GTT13, GYP7, HEM13, HEM14, HEX1, HGT12, HGT13, HGT17, HGT19,
HGT2, HGT20, HGT3, HGT4, HGT6, HGT8, HGT9, HHT1, HMO1, HMS1, HNM4, HPD1, HRK1, HSE1, HSM3, HSP12, HSP21, HSP30, HSP31, HSP70, HST6, HWP1, HWP2, HXK2, ICL1,
IFD3, IFD6, IFE2, IFF11, IFF4, IFF6, IFF8, IFR1, IFU5, IHD1, ILV5, INO2, ISA1, JEN1, JEN2, KIC1, KNS1, KRE62, LAP3, LEU1, LEU2, LEU4, LEU42, LEU5, LIP1,
LIP2, LIP3, LIP6, LIP7, LIP9, LPG20, LYP1, LYS12, LYS142, LYS143, MAC1, MAL2, MAL31, MDH1, MDH1-3, MHP1, MLS1, MNN1, MNN14, MNN15, MNN22, MODF, MOH1, MRV2, MRV4,
MRV5, MRV6, MRV8, MSS11, MTLA2, MUM2, MUQ1, NAG4, NAT4, NAT5, NBP35, NCE4, NCR1, NGT1, NIT3, NTH1, OFD1, OFR1, OP4, OPI3, OPT2, OPT3, OPT5, OPT7, ORF298,
OSM1, OSM2, OYE22, PBR1, PDC11, PDC12, PDK2, PDR16, PDX3, PEX12, PEX13, PEX17, PEX19, PEX4, PEX5, PEX6, PFK1, PFK2, PGA10, PGA12, PGA13, PGA17, PGA19, PGA22, PGA23,
PGA26, PGA28, PGA30, PGA31, PGA37, PGA39, PGA44, PGA48, PGA58, PGA60, PGI1, PGK1, PGM2, PHO100, PHO112, PHO113, PHO114, PHO15, PHO8, PHO84, PHO89, PIL1, PIR1, PLB1, PLB5,
PNP1, POL93, POS5, POT1, POT1-2, POX1, POX18, PRA1, PRB1, PRC2, PRD1, PRM1, PRM9, PRY1, PSA2, PSF2, PST1, PST2, PTC4, PTC6, PTP2, PTR2, PXA1, PXA2, PXP2,
QDR2, QDR3, RAD16, RAS2, RBR1, RBT7, RCH1, RDN5, RDN58, RGT1, RHD3, RHR2, RIB3, RME1, RNR21, RNR22, RNY11, ROB1, RSN1, RTA4, RVS162, RXT3, SAM35, SAP10, SAP2,
SAP3, SAP30, SAP6, SAP7, SCS7, SCW4, SDS24, SEC2, SEC20, SFC1, SGA1, SIP5, SIW14, SKN2, KER1, SMF3, SNR6, SOD3, SOU1, SOU2, SPO1, SPO22, SPR1, SSP96, SSU1,
SSY1, STF2, SUC1, SUR2, TES15, TFS1, TLO4, TNA1, TOA2, TPK2, TPO2, TPO3, TPS1, TPS2, TPS3, TRY4, TRY5, TRY6, TSA1B, UBA4, UBC8, UCF1, UGA2, UGA33, UGA4,
UGA6, UGP1, UME6, UME7, URA1, VPH2, VPS22, VPS28, VPS70, VTC3, VTC4, WH11, XKS1, XUT1, XYL2, YAK1, YDC1, YHB1, YMX6, YSA1, YTH1, ZCF13, ZCF14, ZCF16, ZCF22,
ZCF24, ZCF4, ZCF9, ZRT101, ZRT2, ZSF1, C2_09210W_A, C2_08300C_A, CR_04670C_A, CR_02230W_A, C7_00900W_A, C4_03420C_A, C4_02910W_A, CR_00550W_A, C2_00530W_A, C3_04240C_A, CR_06350C_A, C4_04060W_A, C7_02230W_A, C1_00010W_A, C6_00610C_A, C2_04910W_A, C2_03480C_A, C5_01790C_A, CR_09030C_A,
C4_05120C_A, C3_01290W_A, C3_00870W_A, C2_09120C_A, C4_06700W_A, C3_03940C_A, C7_01310C_A, CR_01870C_A, CR_02900W_A, CR_01460C_A, C3_03240C_A, C1_09410W_A, CR_09430C_A, CR_00790C_A, C5_04240C_A, C1_13460W_A, C4_03970W_A, C6_01660C_A, CR_05420W_A, C5_02950C_A, C5_04450C_A, C1_01310W_A, C5_04500W_A, C3_06130W_A, C7_03190C_A,
C7_04220W_A, C3_04600C_A, CR_05040W_A, C4_01030W_A, CR_05280W_A, C2_02560W_A, C1_01500W_A, C5_04820W_A, C7_01860W_A, C3_07720C_A, C1_10370W_A

RNA-seq - wt vs TF mutant (indirect evidence; PMID 32808698). Strain SC5314. Condition: YPD growth (control). Genes negatively regulated (858):
ABC1, ABP140, ABZ1, ACH1, ACO2, ADE4, ADE6, AHR1, AIP2, ALA1, ALR1, ALS1, ALS5, AOX2, APN2, ARO4, ARX1, ATF1, BAS1, BDF1, BEM2, BMS1, BMT1, BOI2, BRN1,
BUD21, BUD22, BUD23, BUD31, C1_00160C_A, C1_00510W_A, C1_00980W_A, C1_01580W_A, C1_01680C_A, C1_02450C_A, C1_02890C_A, C1_02900C_A, C1_03280W_A, C1_03370W_A, C1_03790C_A, C1_03830C_A, C1_04040C_A, C1_04370C_A, C1_04600C_A, C1_04710C_A, C1_04970W_A, C1_05210C_A, C1_05220C_A, C1_05230W_A, C1_05320C_A,
C1_05330C_A, C1_05360C_A, C1_05630C_A, C1_06070W_A, C1_06300W_A, C1_06400C_A, C1_06440C_A, C1_06540C_A, C1_06760C_A, C1_06770W_A, C1_07470C_A, C1_07660W_A, C1_07790C_A, C1_07950C_A, C1_07960W_A, C1_08110W_A, C1_08520C_A, C1_08630W_A, C1_08770W_A, PPR13, C1_08920W_A, C1_08960W_A, C1_08970W_A, C1_09040C_A, C1_09330W_A,
C1_09390W_A, C1_09430W_A, C1_09540W_A, C1_09560C_A, C1_10200C_A, C1_10250C_A, C1_10580C_A, C1_10620W_A, C1_10880W_A, C1_10950C_A, C1_10970W_A, C1_11000C_A, C1_11160C_A, C1_11180C_A, C1_11410C_A, C1_11770C_A, C1_11880W_A, C1_11940C_A, C1_12180C_A, C1_12570C_A, C1_12610W_A, C1_12670C_A, C1_12680W_A, C1_12820C_A, C1_12910W_A,
C1_13030C_A, C1_13040C_A, C1_13060C_A, C1_13370W_A, C1_13750C_A, C1_13820C_A, SMF13, C1_14080W_A, C1_14090W_A, C1_14160W_A, AEP3, HMA1, C2_00410C_A, C2_00620C_A, C2_00690W_A, C2_00790C_A, C2_01030W_A, C2_01050W_A, C2_01060C_A, C2_01070W_A, C2_01510C_A, C2_01740C_A, C2_02120W_A, C2_02170W_A, C2_02270C_A,
C2_02540W_A, C2_02570W_A, C2_02580W_A, C2_02630W_A, C2_02650C_A, C2_02710C_A, C2_02820C_A, C2_03000C_A, C2_03130W_A, C2_03560C_A, C2_03950W_A, C2_04070C_A, C2_04080W_A, C2_04100W_A, C2_04120C_A, C2_04400W_A, C2_04450W_A, C2_04500W_A, C2_04520C_A, C2_04570W_A, C2_04820W_A, C2_04830W_A, C2_05050C_A, C2_05060C_A, C2_05080C_A,
C2_05160C_A, C2_05270W_A, C2_05300C_A, C2_05580W_A, C2_05600W_A, C2_05750W_A, C2_05840W_A, C2_05960C_A, C2_06200C_A, C2_06440C_A, C2_06480W_A, C2_06610C_A, C2_06850W_A, C2_06930C_A, C2_06950C_A, C2_07190C_A, C2_07360W_A, C2_07680W_A, C2_07800W_A, C2_07810W_A, C2_07860W_A, C2_08180C_A, C2_08200W_A, C2_08450W_A, C2_08530C_A,
C2_09110C_A, C2_09310C_A, PPR11, C2_09500W_A, C2_09510C_A, C2_09600C_A, C2_09660W_A, C2_09880C_A, C2_09920W_A, PPR7, C2_10730W_A, C2_10740C_A, ORC2, C2_10810W_A, C2_10820C_A, C3_00340W_A, C3_00360W_A, C3_00420W_A, C3_00450C_A, C3_00840C_A, NDU1, C3_01150C_A, C3_01430W_A, C3_01520C_A, C3_01560W_A,
C3_01820W_A, C3_01850W_A, C3_02020W_A, C3_02030W_A, C3_02040C_A, C3_02270W_A, C3_02350W_A, C3_02630C_A, C3_02840W_A, C3_02850C_A, C3_03070W_A, C3_03190C_A, C3_03460C_A, C3_03470W_A, C3_04230W_A, C3_04370C_A, SNU13, C3_04510W_A, C3_05140C_A, C3_05160C_A, C3_05410W_A, C3_05800W_A, C3_05860C_A, C3_05950W_A, C3_06050C_A,
C3_06160C_A, C3_06370C_A, C3_06740W_A, C3_06760W_A, C3_06830C_A, C3_06950W_A, C3_07110W_A, C3_07140C_A, C3_07170C_A, C3_07370W_A, C3_07650C_A, RAD4, C3_07800C_A, C4_00660W_A, C4_00810C_A, C4_00820W_A, C4_00880W_A, C4_00920C_A, C4_00940W_A, C4_01120C_A, C4_01230C_A, C4_01420W_A, C4_01500W_A, C4_01570C_A, C4_01580C_A,
C4_01590C_A, C4_01600C_A, C4_01990W_A, C4_02260C_A, C4_02650C_A, C4_02740W_A, C4_02850W_A, C4_03190W_A, AIF1, C4_03680C_A, C4_03730C_A, C4_03740W_A, C4_03780C_A, C4_03830W_A, C4_03950C_A, C4_04160W_A, C4_04240C_A, SAK1, C4_04520W_A, C4_04820C_A, C4_05010W_A, C4_05230C_A, C4_05260W_A, C4_05310W_A, C4_05330C_A,
C4_05360C_A, C4_05400C_A, C4_05650W_A, C4_06210C_A, C4_06790W_A, C4_06950W_A, C4_06960W_A, C4_07060W_A, C4_07080C_A, BRR2, C4_07140W_A, C4_07150W_A, C4_07160W_A, C4_07170C_A, C5_00160W_A, C5_00310C_A, C5_00320W_A, C5_00350C_A, C5_00820W_A, C5_00920W_A, C5_01020C_A, C5_01030W_A, C5_01050C_A, C5_01070C_A, PPR4,
C5_01260W_A, C5_01540W_A, C5_01610W_A, C5_01710C_A, C5_02590C_A, C5_02990W_A, C5_03000C_A, C5_03210C_A, C5_03410C_A, C5_03430W_A, C5_03450W_A, C5_03480C_A, C5_03530C_A, C5_03630C_A, C5_03640W_A, C5_03700C_A, C5_03810C_A, C5_03930C_A, C5_04030W_A, C5_04140W_A, C5_04530W_A, C5_04890C_A, C5_04900C_A, C5_04910W_A, C5_04990W_A,
C5_05250C_A, C5_05340W_A, OCT1, C6_00550W_A, C6_01040C_A, C6_01550C_A, C6_01590W_A, GBU1, C6_01890C_A, C6_02090C_A, C6_02210W_A, C6_02230W_A, C6_02250W_A, C6_02290C_A, C6_02350C_A, C6_02370C_A, C6_02380W_A, C6_02430W_A, C6_02460C_A, C6_02690C_A, C6_02880W_A, C6_02900C_A, C6_03110C_A, C6_03180C_A, EMF1,
C6_03210C_A, C6_03220W_A, C6_03260W_A, C6_03390W_A, C6_03440W_A, C6_03730C_A, C6_04050W_A, C6_04180W_A, C6_04450W_A, C6_04510C_A, C6_04530C_A, C7_00160C_A, C7_00490C_A, C7_01020C_A, C7_01030C_A, C7_01210C_A, C7_01260W_A, QCE1, C7_01400C_A, C7_01600W_A, C7_01680C_A, C7_02120C_A, C7_02160W_A, C7_02340C_A, C7_02430C_A,
DOA10, C7_02930C_A, C7_03140W_A, C7_03230C_A, C7_03270W_A, C7_03310W_A, C7_03400C_A, C7_03480W_A, C7_03850W_A, C7_03880C_A, C7_03990C_A, C7_04140C_A, C7_04200C_A, CAP1, CAR1, CBR1, CCC2, CCW14, CDC13, CDC39, CDR1, CDR3, CEF1, CFL1, CFL2,
CFL4, CFL5, CHA1, CHO2, CHR1, CHS3, CHT2, CIC1, CLA4, CLG1, CM_00220W, CM_00340W, CNS1, CNT, COI1, COX11, NGS1, CR_00230W_A, CR_00450C_A, CR_00460C_A, CR_00490W_A, CR_00570W_A, CR_00890C_A, CR_01020C_A, CR_01370C_A,
CR_01410C_A, CR_01550C_A, CR_01570W_A, PRP24, CR_01710W_A, CR_01780W_A, CR_01950W_A, CR_02030C_A, CR_02060W_A, CR_02420W_A, CR_02890C_A, CR_03110W_A, VHT1, CR_03350C_A, CR_03360W_A, CR_03400W_A, CR_03660C_A, CR_03840C_A, CR_03940W_A, CR_04110W_A, CR_04140W_A, CR_04160C_A, CR_04170W_A, CR_04240C_A, CR_04300W_A,
CR_04650W_A, CR_04710W_A, CR_04750W_A, CR_05150W_A, CR_05350W_A, CR_05550C_A, CR_05970C_A, CR_06040W_A, CR_06530W_A, CR_06630W_A, CR_06680C_A, SPC97, CR_06770C_A, CR_07020W_A, CR_07030C_A, CR_07080W_A, CR_07310W_A, CR_07320C_A, FUN30, DBP6, CR_07760W_A, CR_08140W_A, CR_08500W_A, CR_08680C_A, CR_08940W_A,
CR_09100C_A, CR_09110C_A, CR_09740W_A, CR_09800C_A, CR_10170C_A, CR_10260W_A, CR_10290C_A, CR_10410C_A, CR_10470C_A, CR_10750C_A, CSA1, CSA2, CSI2, CTA26, CTA8, CYC3, CYS3, CZF1, DBP2, DBP3, DBP7, DBP8, DEF1, DHH1, DIM1,
DIP2, DOT4, DRG1, DRS1, DUR4, ECM1, ECM17, EFG1, ELF1, ELP3, EMP70, ENA21, ENP1, ENP2, ERB1, ERG2, ERG25, ERG27, FAD3, FCY21, FEN1, FET31, FET34, FET99, FGR39,
FHL1, FLC1, FLO9, FLU1, FRE10, FRE9, FRP1, FTH1, FTR1, FUN31, FYV5, GAR1, GCN1, GDA1, GDH2, GFA1, GLR1, GPR1, GRF10, GUA1, GUK1, GWT1, HAP3, HAP43, HAS1,
HBR3, HCA4, HCH1, HDA1, HFL2, HGH1, HGT16, HGT5, HIS3, HIS7, HIT1, HMG1, HMT1, HMX1, HPT1, HRQ2, HSP60, HSX11, HTS1, HYR1, HYS2, IFG3, IFH1, IFM1, IMH3,
IMP4, INT1, IPT1, IRS4, ISU1, ISW2, JIP5, KAR4, KAR9, KRE1, KRE30, KRR1, KTI11, KTI12, LAC1, LAS1, LAT1, LCB2, LEA1, LHP1, LIG1, LRG1, LSC1, LSC2, LTE1,
LTV1, LYS2, LYS22, MAE1, MAK16, MAK21, MAK5, MAM33, MAS2, MCD1, MSC7, MDL2, MDM10, MDN1, MED21, MEF2, MET1, MET4, MIA40, MIS12, MLT1, MNN13, MNN23, MNN26, MNN45,
MPH1, MPP10, C5_01700W_A, MRP17, MRP20, MRP7, MRPL10, MRPL19, MRPL3, MRPL37, MRPL40, MRPL8, MRR1, MRS2, MRS4, MRT4, MSB1, MSF1, MSM1, MSS116, MSS51, MSU1, MTG1, MTG2, MTM1,
MTO1, MXR1, MYO2, NAM2, NAM7, NAN1, NAR1, NCP1, NCS2, NDE1, NEP1, NHP2, NIP7, NMA111, NMD3, NMD5, NOC2, NOC4, NOG1, NOG2, NOP1, NOP13, NOP14, NOP15, NOP4,
NOP5, NOP6, NOP8, NRM1, NSA1, NUP188, OPY2, PAM16, PAM18, PCK1, PDB1, PDR17, PDX1, PEL1, PES1, PET127, PET9, PGA34, PGA6, PGA7, PHM7, PHR1, PLD1, PMA1, POL1,
POL5, POP3, POP4, PRP5, PRP8, PRS1, PSF3, PTC8, PTP3, PUF3, PUS4, PUS7, PUT1, PUT2, PWP1, PYC2, RAD18, RAT1, RBT5, RCL1, REI1, RFG1, RFX2, RGA2, RIA1,
RIM2, RIO2, RIT1, RIX7, RKI1, RLM1, RLP24, RMS1, RNR3, ROD1, RPA12, RPA135, RPA190, RPA34, RPC10, RPC11, RPC19, RPC40, RPC53, RPF1, RPF2, RPL6, RPL7, RPO41, RPP1,
RPS7A, RRN11, RRN3, RRP15, RRP42, RRP6, RRP8, RRS1, RSM22, SAM2, SAS10, SAS2, SCH9, SDA1, SEF1, SEF2, SEN1, SEN2, SEO1, SET3, SET6, SGD1, SHA3, SHY1, SIK1,
SIT1, SLN1, SMC4, SMF12, SMM1, SNM1, SNO1, SNZ1, SOD4, SOF1, SPB1, SPB4, SPE2, SPE3, SRP40, SRR1, SSC1, SSF1, SSU81, SUT1, SUV3, TAZ1, TBF1, TEF4, TEN1,
THG1, THI13, THI20, THI4, THI6, TIM10, TIM13, TIM23, TIM50, TIM54, TIM9, TOM22, TOM40, TOM7, TRA1, TRM1, TRM2, TRP3, TRP4, TSA1, TSR1, TSR2, TUF1, UGA11, URA2,
URA3, URA7, UTP13, UTP18, UTP20, UTP21, UTP22, UTP4, UTP5, UTP8, UTP9, VAC7, XOG1, YAH1, YDJ1, YHM1, YMC1, YNK1, YOR1, YTM1, YVH1, ZCF1, ZCF17, ZCF20, ZCF29,
ZFU2, ZPR1, tR(ACG)2, tR(CCG)1, C3_01270W_A, C6_01260W_A, C6_01250W_A, C6_02080W_A

Systematic name: C7_00510W_A
Product: Mac1p
